DNTTIP1 (deoxynucleotidyltransferase terminal interacting protein 1)
Homo sapiens, CollecTRI2

Regulator class: DNA-binding transcription factor
Content: signed links from curated resources and from text mining of abstracts (ExTRI2); counts in brackets are statements of an increase or a decrease

Activated targets (1):
- RAB20 (RAB20, member RAS oncogene family): ExTRI2 (2 up, 0 down); PMID 25619743, 23874396

Repressed targets (3):
- CDKN1A (cyclin dependent kinase inhibitor 1A): ExTRI2 (0 up, 2 down); PMID 29855544, 30345081
- DUSP2 (dual specificity phosphatase 2): ExTRI2 (1 up, 1 down); PMID 35689852
- DNTT (DNA nucleotidylexotransferase): ExTRI2 (2 up, 1 down); PMID 11473582, 17663723
